Indomethacin
Cavia, Comparative Toxicogenomics Database, MeSH D007213

Indomethacin results in decreased activity of protein:
- KNG1 (PMID 2270140)

Interactions in context:
- Indomethacin inhibits the reaction [Lipopolysaccharides results in decreased expression of NOS3 protein] (PMID 11934841)

Effects on cell and tissue processes:
- Indomethacin results in increased apoptotic process, in Gastric Mucosa, Cells, Cultured (PMID 16187199, 20190399)
